Reaction: Alpha-Carotene [side 1] = Alpha-Carotene [side 2]
Mass and charge balanced. Transport between compartments.
Compounds:
- Alpha-Carotene (MNXM731661; biggM:acaro)

The same reaction in each source database:
- BiGG: Alpha-Carotene [u] = Alpha-Carotene [chloroplast]

Names: Alpha-carotene transport

Source identifiers: BiGG ACAROtu
MetaNetX MNXR95214
